EC 5.4.99.59: dTDP-fucopyranose mutase

Reaction catalysed:
- dTDP-alpha-D-fucose = dTDP-alpha-D-fucofuranose
Comments:
- The enzyme is involved in the biosynthesis of the Escherichia coli O52 O antigen.
Class: Isomerases (EC 5.-.-.-) > Intramolecular transferases (EC 5.4.-.-) > Transferring other groups (EC 5.4.99.-)
Rhea reactions: dTDP-alpha-D-fucose = dTDP-alpha-D-fucofuranose (RHEA:36815)
Cofactors recorded on its proteins: FAD (1)
Pathways recorded on its proteins:
- Bacterial outer membrane biogenesis; LPS O-antigen biosynthesis (1)

Swiss-Prot proteins (1 in 1 organisms):
- Escherichia coli: fcf2 (Q6E7F1)
